Organism: Homo sapiens

Ligands in cell-cell communication lists:
1. L-Glutamic acid: listed by MEBOCOST, MetaLinksDB; metabolite receptor; metabolite activation; score 990; PMID 30695556, 19166514, 26047211, 25411160
2. Calcium: listed by MetaLinksDB; metabolite activation; score 966
3. GLS+SLC17A6: listed by OmniPath ligrecextra; PMID 24155668, 14612154
4. GLS+SLC17A7: listed by OmniPath ligrecextra; PMID 24155668, 14612154
5. GLS+SLC17A8: listed by OmniPath ligrecextra; PMID 24155668, 14612154
6. GLS+SLC1A1: listed by OmniPath ligrecextra; PMID 24155668, 14612154
7. GLS+SLC1A2: listed by OmniPath ligrecextra; PMID 24155668, 14612154
8. GLS+SLC1A3: listed by OmniPath ligrecextra; PMID 24155668, 14612154
9. GLS+SLC1A6: listed by OmniPath ligrecextra; PMID 24155668, 14612154
10. GLS+SLC1A7: listed by OmniPath ligrecextra; PMID 24155668, 14612154
11. GLS2+SLC17A6: listed by OmniPath ligrecextra; PMID 24155668, 14612154
12. GLS2+SLC17A7: listed by OmniPath ligrecextra; PMID 24155668, 14612154
13. GLS2+SLC17A8: listed by OmniPath ligrecextra; PMID 24155668, 14612154
14. GLS2+SLC1A1: listed by OmniPath ligrecextra; PMID 24155668, 14612154
15. GLS2+SLC1A2: listed by OmniPath ligrecextra; PMID 24155668, 14612154
16. GLS2+SLC1A3: listed by OmniPath ligrecextra; PMID 24155668, 14612154
17. GLS2+SLC1A6: listed by OmniPath ligrecextra; PMID 24155668, 14612154
18. GLS2+SLC1A7: listed by OmniPath ligrecextra; PMID 24155668, 14612154
19. Glu (made or released through GLS+SLC17A6+SLC17A7+SLC17A8): listed by NeuronChatDB; Neurotransmitter
20. Glutamate (made or released through SLC17A6+GLS): listed by CellPhoneDB v5; Signaling by Glutamate; ligand-receptor
21. Glutamate (made or released through SLC17A6+GLS2): listed by CellPhoneDB v5; Signaling by Glutamate; ligand-receptor
22. Glutamate (made or released through SLC17A7+GLS): listed by CellPhoneDB v5; Signaling by Glutamate; ligand-receptor
23. Glutamate (made or released through SLC17A7+GLS2): listed by CellPhoneDB v5; Signaling by Glutamate; ligand-receptor
24. Glutamate (made or released through SLC17A8+GLS): listed by CellPhoneDB v5; Signaling by Glutamate; ligand-receptor
25. Glutamate (made or released through SLC17A8+GLS2): listed by CellPhoneDB v5; Signaling by Glutamate; ligand-receptor
26. Glutamate (made or released through SLC1A1+GLS): listed by CellPhoneDB v5; Signaling by Glutamate; ligand-receptor
27. Glutamate (made or released through SLC1A1+GLS2): listed by CellPhoneDB v5; Signaling by Glutamate; ligand-receptor
28. Glutamate (made or released through SLC1A2+GLS): listed by CellPhoneDB v5; Signaling by Glutamate; ligand-receptor
29. Glutamate (made or released through SLC1A2+GLS2): listed by CellPhoneDB v5; Signaling by Glutamate; ligand-receptor
30. Glutamate (made or released through SLC1A3+GLS): listed by CellPhoneDB v5; Signaling by Glutamate; ligand-receptor
31. Glutamate (made or released through SLC1A3+GLS2): listed by CellPhoneDB v5; Signaling by Glutamate; ligand-receptor
32. Glutamate (made or released through SLC1A6+GLS): listed by CellPhoneDB v5; Signaling by Glutamate; ligand-receptor
33. Glutamate (made or released through SLC1A6+GLS2): listed by CellPhoneDB v5; Signaling by Glutamate; ligand-receptor
34. Glutamate (made or released through SLC1A7+GLS): listed by CellPhoneDB v5; Signaling by Glutamate; ligand-receptor
35. Glutamate (made or released through SLC1A7+GLS2): listed by CellPhoneDB v5; Signaling by Glutamate; ligand-receptor
36. L-Aspartic acid: listed by MetaLinksDB; metabolite activation; score 963
37. PRRT1 (Proline-rich transmembrane protein 1): listed by ConnectomeDB2025; inferred from the human pair; PMID 34408636
38. PTPRF (Receptor-type tyrosine-protein phosphatase F): listed by NicheNet v1; predicted
39. SLC17A6+GLS: listed by CellChatDB v2; Glutamate signalling; non-protein signaling; PMID 24155668, 14612154
40. SLC17A6+GLS2: listed by CellChatDB v2; Glutamate signalling; non-protein signaling; PMID 24155668, 14612154
41. SLC17A7+GLS: listed by CellChatDB v2; Glutamate signalling; non-protein signaling; PMID 24155668, 14612154
42. SLC17A7+GLS2: listed by CellChatDB v2; Glutamate signalling; non-protein signaling; PMID 24155668, 14612154
43. SLC17A8+GLS: listed by CellChatDB v2; Glutamate signalling; non-protein signaling; PMID 24155668, 14612154
44. SLC17A8+GLS2: listed by CellChatDB v2; Glutamate signalling; non-protein signaling; PMID 24155668, 14612154
45. SLC1A1+GLS: listed by CellChatDB v2; Glutamate signalling; non-protein signaling; PMID 24155668, 14612154
46. SLC1A1+GLS2: listed by CellChatDB v2; Glutamate signalling; non-protein signaling; PMID 24155668, 14612154
47. SLC1A2+GLS: listed by CellChatDB v2; Glutamate signalling; non-protein signaling; PMID 24155668, 14612154
48. SLC1A2+GLS2: listed by CellChatDB v2; Glutamate signalling; non-protein signaling; PMID 24155668, 14612154
49. SLC1A3+GLS: listed by CellChatDB v2; Glutamate signalling; non-protein signaling; PMID 24155668, 14612154
50. SLC1A3+GLS2: listed by CellChatDB v2; Glutamate signalling; non-protein signaling; PMID 24155668, 14612154
51. SLC1A6+GLS: listed by CellChatDB v2; Glutamate signalling; non-protein signaling; PMID 24155668, 14612154
52. SLC1A6+GLS2: listed by CellChatDB v2; Glutamate signalling; non-protein signaling; PMID 24155668, 14612154
53. SLC1A7+GLS: listed by CellChatDB v2; Glutamate signalling; non-protein signaling; PMID 24155668, 14612154
54. SLC1A7+GLS2: listed by CellChatDB v2; Glutamate signalling; non-protein signaling; PMID 24155668, 14612154

Receptor: GRIA2
Protein name: Glutamate receptor 2